Formal Modelling of Toll like Receptor 4 and JAK/STAT Signalling Pathways: Insight into the Roles of SOCS-1, InterferonB and Proinflammatory Cytokines in Sepsis
Formal Modelling of Toll like Receptor 4 and JAK/STAT Signalling Pathways: Insight into the Roles of SOCS-1, Interferon-β and Proinflammatory Cytokines in Sepsis. Rehan Zafar Paracha, et al. PLoS One. 2014;9(9):e108466. PMC4185881, F2

The reduced BRN of TLR4 and JAK/STAT signalling pathway is derived from . Nodes represent entities, whereas interactions between them are shown as edges. Sign on the edges represent the type of interaction between nodes i.e. positive for activation (solid arrows) and negative for inhibition (dotted arrows). Integers “1” and “2” on the edges represent the threshold levels of entities (see section).

Text mining of the figure suggests these Homo sapiens genes: NFKB2, RELA, RELB, SOCS1, TLR4, IFNB1, NFKB1, REL
